Fatty acid biosynthesis in Clostridium botulinum (strain Okra / Type B1)

Class: Lipid metabolism

Member: Beta-ketoacyl-[acyl-carrier-protein] synthase III, gene fabH (CLD_0882), UniProt B1IHN1, EC 2.3.1.180
  malonyl-[ACP] + acetyl-CoA + H(+) = 3-oxobutanoyl-[ACP] + CO2 + CoA [RHEA:12080]
  Location: Cytoplasm
  Evidence for the pathway: by sequence model
